Reaction: NAD+ + H2O + Vanillate <-> NADH + H+ + O2 + 4-Hydroxy-3-methoxy-benzaldehyde (SABIO-RK)
Pathways: Benzoate degradation
KEGG Reaction: R05273